Organism: Stenotrophomonas maltophilia (strain K279a)

Sub-pathway: L-seryl-tRNA(Sec) from L-serine and tRNA(Sec)
Step 1 of 1: Serine--tRNA ligase, gene serS (Smlt3092), UniProt B2FKE4, EC 6.1.1.11
  tRNA(Ser) + L-serine + ATP = L-seryl-tRNA(Ser) + AMP + diphosphate + H(+) [RHEA:12292]
  tRNA(Sec) + L-serine + ATP = L-seryl-tRNA(Sec) + AMP + diphosphate + H(+) [RHEA:42580]
  Location: Cytoplasm
  Evidence for the pathway: by sequence model

Pathway: selenocysteinyl-tRNA(Sec) biosynthesis (aminoacyl-trna biosynthesis) in Stenotrophomonas maltophilia (strain K279a).
